24,25-Dihydroxyvitamin D 3
Danio rerio, Comparative Toxicogenomics Database, MeSH D015650

24,25-Dihydroxyvitamin D 3 results in increased activity of protein:
- vdra (PMID 17997857)
